An enzyme

## Reaction
(-)-yatein + 2-oxoglutarate + O2 = (-)-deoxypodophyllotoxin + succinate + CO2 + H2O

## Substrates
(-)-yatein; 2-oxoglutarate; O2

## Products
(-)-deoxypodophyllotoxin; succinate; CO2; H2O

Name of this enzyme: (-)-deoxypodophyllotoxin synthase
EC 1.14.11.50
Class: Oxidoreductases > Acting on paired donors, with incorporation or reduction of molecular oxygen > With 2-oxoglutarate as one donor, and incorporation of one atom of oxygen into each donor
Systematic name: (-)-yatein,2-oxoglutarate:oxygen oxidoreductase (ring-forming)
Also called: 2-ODD (gene name)

## Comment
The enzyme, characterized from the plant Sinopodophyllum hexandrum, is involved in the biosynthetic pathway of podophyllotoxin, a non-alkaloid toxin lignan whose derivatives are important anticancer drugs. It catalyses the closure of the central six-membered ring in the aryltetralin scaffold.

## History
EC 1.14.11.50 created 2016

## References
Lau W and Sattely ES. Six enzymes from mayapple that complete the biosynthetic pathway to the etoposide aglycone. Science. 349 (2015) 1224-8. PMID:26359402
